Organism: Homo sapiens
Category: Metabolic

Summary:
Metabolites of Secnidazole are predicted with biotransformer.

Proteins:
Cytochrome P450 1A2 (CYP1A2, P05177)

Compounds and other labels in the diagram:
Liver

References:
PMID 35536252

Pathway: Secnidazole Predicted Metabolism Pathway new (PW176175)